Reaction: 2-oxoglutarate (MNXM1368744) + 6-acetamido-3-aminohexanoate (MNXM4411) = 6-acetamido-3-oxohexanoate (MNXM4412) + L-glutamate (MNXM741173)
Mass and charge balanced.
Compounds:
- 2-oxoglutarate (MNXM1368744; chebi:16810), C5H4O5, charge -2, SMILES O=C([O-])CCC(=O)C(=O)[O-]
- 6-acetamido-3-aminohexanoate (MNXM4411; chebi:58498), C8H16N2O3, charge 0, SMILES CC(=O)NCCCC([NH3+])CC(=O)[O-]
- 6-acetamido-3-oxohexanoate (MNXM4412; chebi:17982), C8H12NO4, charge -1, SMILES CC(=O)NCCCC(=O)CC(=O)[O-]
- L-glutamate (MNXM741173; chebi:29985), C5H8NO4, charge -1, SMILES [NH3+][C@@H](CCC(=O)[O-])C(=O)[O-]

The same reaction in each source database:
- KEGG: 6-Acetamido-3-aminohexanoate + 2-Oxoglutarate <=> 6-Acetamido-3-oxohexanoate + L-Glutamate
- MetaCyc: N6-acetyl-beta-lysine + 2-oxoglutarate <=> L-glutamate + 3-oxo-6-acetamidohexanoate
- Rhea: 6-acetamido-3-aminohexanoate + 2-oxoglutarate = 6-acetamido-3-oxohexanoate + L-glutamate
- ModelSEED: 2-Oxoglutarate + 6-Acetamido-3-aminohexanoate = L-Glutamate + 6-Acetamido-3-oxohexanoate

Names: 6-acetamido-2-oxohexanoate:2-oxoglutarata aminotransferase; 6-Acetamido-2-oxohexanoate:2-oxoglutarata aminotransferase; 6-acetamido-3-aminohexanoate:2-oxoglutarate aminotransferase; N6-acetyl-beta-lysine transaminase; R04028; epsilon-acetyl-beta-lysine aminotransferase; N(6)-acetyl-beta-lysine transaminase
EC numbers: 2.6.1.65 (N(6)-acetyl-beta-lysine transaminase)
Source identifiers: KEGG R04028, MetaCyc 2.6.1.65-RXN, Rhea 16889, ModelSEED rxn02829
MetaNetX MNXR108603
